Relations of Homo sapiens SMG5 in Comparative Toxicogenomics Database, through Pathway Commons
This database curates links between chemicals and genes. Its gene-to-gene pairs are inferred by rule, often only because both genes are linked to the same chemical, so the cited papers may not show a direct effect.

SMG5 has its expression controlled by INS [PMID 28628672].
SMG5 is affected by 3-isobutyl-1-methyl-7H-xanthine [PMID 28628672]; FR900359 [PMID 37730182]; N(alpha)-methyl-L-tryptophan [PMID 31054353]; Selenium [PMID 19244175]; Vitamin E [PMID 19244175]; aflatoxin B1 [PMID 27153756]; aristolochic acid A [PMID 33212167]; atrazine [PMID 22378314]; bisphenol A [PMID 29275510, 30816183, 31601247, 33376534, 34947998]; bisphenol F [PMID 28628672]; copper(II) sulfate [PMID 19549813, 19789285]; cyclosporin A [PMID 20106945]; dexamethasone [PMID 28628672]; dicrotophos [PMID 28302478]; indometacin [PMID 28628672]; leflunomide [PMID 28988120]; sunitinib [PMID 31533062]; trichostatin A [PMID 28542535]; valproic acid [PMID 29154799].